Ramoplanin (USAN/INN)
KEGG drug D05696

[Properties]
* Source: Actinoplanes sp. ATCC 33076

[Efficacy]
* Antibacterial, Cell wall biosynthesis inhibitor

[Targets]
* peptidoglycan

[Interactions]
* DDI search

[Class]
* Antibacterial
* DG01580  Glycopeptide antibiotic

[Classification]
* Drug groups > Antibacterial > DG01580  Glycopeptide antibiotic
* Antimicrobials > Antibacterials > Cell wall biosynthesis inhibitor, other > Glycopeptide

[Comment]
* Comprised of , ramoplanin A1, A'1, A2 ,A'2, A3, and A'3. Ramoplanin A2 is the major component in this complex.
* Glycolipodepsipeptide

[Cross-references]
* CAS: 76168-82-6
* PubChem: 47207357
